AVPR2: innate immunity interactions
Curated in InnateDB. Organism: Homo sapiens.

- GASP physically associates with AVPR2 (physical association). pull down, PMID 15452121
- GRK5 physically associates with AVPR2 (physical association). coimmunoprecipitation, epithelial cell, ovary cell line, PMID 10858434
- SNX1 physically associates with AVPR2 (physical association). pull down, PMID 15452121